MNXR160327: Omega-6 desaturase (16:0/18:2(9Z,12Z)) (PC sn-2)

Reaction: Phosphatidylcholine(16:0/18:1(9Z)) (MNXM1093721) + 2 NADH (MNXM10) + 2 Ferricytochrome b5 (MNXM726596) + O2 (MNXM735438) = Phosphatidylcholine(16:0/18:2(9Z,12Z)) (MNXM1093722) + 2 Ferrocytochrome b5 (MNXM726614) + 2 NAD(+) (MNXM8) + 2 H2O (WATER)
Not balanced or not checked.

The same reaction in each source database:
- BiGG PCD12DS_PALM_LNA_sn2_c (Omega-6 desaturase (16:0/18:2(9Z,12Z)) (PC sn-2)): 2 H2O H2O + 2 Nicotinamide adenine dinucleotide + 2 Ferrocytochrome b5 + Phosphatidylcholine(16:0/18:2(9Z,12Z)) = 2 Nicotinamide adenine dinucleotide - reduced + O2 O2 + 2 Ferricytochrome b5 + Phosphatidylcholine(16:0/18:1(9Z))
